Diuron
Cavia porcellus, Comparative Toxicogenomics Database, MeSH D004237

Interactions in context:
- Diuron binds to and results in increased activity of AHR protein (PMID 16788953)
- Diuron inhibits the reaction [Tetrachlorodibenzodioxin binds to and results in increased activity of AHR protein] (PMID 16788953)
